Pathway figure: Experimental design
Paper: Increase in Blood-Brain Barrier (BBB) Permeability Is Regulated by MMP3 via the ERK Signaling Pathway. Qin Zhang, et al. Oxid Med Cell Longev. 2021;2021:6655122. PMC8026308, F1
Text mining of the figure suggests these Homo sapiens genes: TJP1, IGFALS, CDH5, MMP3, MAPK3, MAPK1

Caption: Experimental design. Experiments were conducted both in vivo and in vitro, as indicated. In vivo experiments were conducted in wild-type mice (WT), MMP3-KO mice (KO) mice, and WT mice administered MMP3 (WT + MMP3) and included assessments of susceptibility to isoflurane anesthesia and BBB permeability to intravenously administered dyes (Evans blue, sodium-FITC). In vitro assessments included measurements of barrier integrity via TEER using ECIS system in monolayers of BMVECs and in cocultures of BMVECs and astrocytes via Transwell assay. The abundance of junctional proteins was also evaluated via Western blot.
